Reaction: L-cystine residue (CHEBI:50058) + hydron (CHEBI:15378) + NADH(2-) (CHEBI:57945) => 2 L-cysteine residue (CHEBI:29950) + NAD(1-) (CHEBI:57540)

Catalytic residues:
- Asp87 (Asp68 in PDB 1l6p chain A, CATH 2.60.40.1250): electrostatic stabiliser, proton acceptor, proton donor
- Phe89 (Phe70 in PDB 1l6p chain A, CATH 2.60.40.1250): electrostatic stabiliser
- Tyr90 (Tyr71 in PDB 1l6p chain A, CATH 2.60.40.1250): electrostatic stabiliser
- Tyr61 (Tyr42 in PDB 1l6p chain A, CATH 2.60.40.1250): proton acceptor, proton donor, proton relay
- Cys122 (Cys103 in PDB 1l6p chain A, CATH 2.60.40.1250): electrofuge, hydride acceptor, nucleophile, proton donor
- Cys128 (Cys109 in PDB 1l6p chain A, CATH 2.60.40.1250): covalently attached, electrofuge, electrophile, nucleofuge, nucleophile

Mechanism proposal 1 (rating 3 of 3): Cys 109 is the primary nucleophile that attacks the intramolecular disulphide to form a disulphide between DsbD and DsbC. Cys 103 then acts as a secondary nucleophile to reduce this disulphide, activated by a Asp 68-Tyr 42 diad which acts as a proton relay system. This results in the reduced form intermediate, stabilised by contacts with Tyr 71 and Phe 70
Step 1. The thiolate form of Cys109 performs a nucleophilic attack on the oxidized target protein DsbC, forming and intermolecular disulfide bond.
Step 2. Asp68 acts as a general acid to remove a proton from Tyr42 which then activates Cys103. This triggers the nucleophilic attack of Cys103 on the mixed disulfide bridge.
Step 3. In an inferred step the L-cysteine residue is protonated and the product is formed.
Step 4. DsbD receives electrons from the cytoplasmic thioredoxin system. In an inferred reaction step the Cys103 - Cys109 disulfide bridge is reduced by electrons from this domain to restore the native state of the enzyme. This is illustrated using NADPH which is the original electron donor, however, NADPH is not present in this domain.
Step 5. In an inferred reaction step Asp 68 is protonated to regenerate the native state of the enzyme.
Chemical components: enzyme-substrate complex formation, inferred reaction step, overall product formed, bimolecular nucleophilic substitution, native state of enzyme regenerated, enzyme-substrate complex cleavage, intermediate formation, proton transfer
References: (PMID:12234918); (PMID:12033924); (PMID:1203394); (PMID:15546661)

The enzyme is protein-disulfide reductase (EC 1.8.1.8), M-CSA entry 627. Reference protein: dsbD (P36655) of Escherichia coli (strain K12).
Disulfide bond (Dsb) proteins are required to form disulphide bonds which enable the folding of secreted proteins within the periplasm of Escherichia coli. DsbA catalyses the oxidation of a pair of cysteine sulfhydryl groups, forming disulphide bonds. Electrons generated from the oxidation are transferred from DsbA to DsbB then into the electron transport chain. DsbC, DsbD, DsbE and DsbG repair improperly formed disulfides. The N terminal region of the thioloxidoreductase enzyme DsbD from E. coli is able to reduce the disulphide bond in DsbC and thus participates in the pathway whereby electrons from NADPH are used to break incorrectly formed disulphides in proteins in the periplasm. It displays a unique Ig fold, but still shows homology with the thioloxidoreductase family.
